SB-332235
Rattus norvegicus, Comparative Toxicogenomics Database, MeSH C000723833

Interactions in context:
- SB-332235 inhibits the reaction [Thioacetamide results in increased expression of CASP3 protein] (PMID 35961375)
- SB-332235 inhibits the reaction [Thioacetamide results in increased expression of CXCL8 protein] (PMID 35961375)
- SB-332235 inhibits the reaction [Thioacetamide results in increased expression of MAP3K5 protein] (PMID 35961375)
- SB-332235 inhibits the reaction [Thioacetamide results in increased expression of MAPK8 protein] (PMID 35961375)
- SB-332235 inhibits the reaction [Thioacetamide results in increased expression of NFKB1 protein] (PMID 35961375)
- SB-332235 inhibits the reaction [Thioacetamide results in decreased phosphorylation of PIK3R1 protein] (PMID 35961375)
- SB-332235 inhibits the reaction [Thioacetamide results in increased expression of TNF protein] (PMID 35961375)

Effects on cell and tissue processes:
- SB-332235 inhibits the reaction [Thioacetamide results in decreased activation of protein kinase B activity], in Brain (PMID 35961375)
- SB-332235 inhibits the reaction [Thioacetamide results in decreased ammonium homeostasis], in Serum (PMID 35961375)
- SB-332235 inhibits the reaction [[Thioacetamide results in decreased ammonium homeostasis] which results in increased abundance of Ammonium Compounds], in Serum (PMID 35961375)
- SB-332235 inhibits the reaction [Thioacetamide results in increased glutathione metabolic process], in Brain (PMID 35961375)
- SB-332235 inhibits the reaction [Thioacetamide results in increased glutathione metabolic process], in Liver (PMID 35961375)
- SB-332235 inhibits the reaction [[Thioacetamide results in increased glutathione metabolic process] which results in decreased abundance of Glutathione], in Brain (PMID 35961375)
- SB-332235 inhibits the reaction [[Thioacetamide results in increased glutathione metabolic process] which results in decreased abundance of Glutathione], in Liver (PMID 35961375)
- SB-332235 inhibits the reaction [Thioacetamide results in increased lipid oxidation], in Brain (PMID 35961375)
- SB-332235 inhibits the reaction [Thioacetamide results in increased lipid oxidation], in Liver (PMID 35961375)
- SB-332235 inhibits the reaction [[Thioacetamide results in increased lipid oxidation] which results in increased abundance of Malondialdehyde], in Brain (PMID 35961375)
- SB-332235 inhibits the reaction [[Thioacetamide results in increased lipid oxidation] which results in increased abundance of Malondialdehyde], in Liver (PMID 35961375)
- SB-332235 inhibits the reaction [Thioacetamide results in increased negative regulation of superoxide dismutase activity], in Brain (PMID 35961375)
- SB-332235 inhibits the reaction [Thioacetamide results in increased negative regulation of superoxide dismutase activity], in Liver (PMID 35961375)
- SB-332235 inhibits the reaction [Thioacetamide results in increased positive regulation of nitric oxide biosynthetic process], in Serum (PMID 35961375)
